Organism: Homo sapiens
Source: CSPA celltype, cell type

Members (244):
- ABCC1, ADAM10, ADCY3, ADGRA2, ADGRE5, AEBP1, ALCAM, ANO6, ANTXR1, APMAP, ASAH1, ATG9A, ATL1, ATP1B1, ATP1B3, ATP6V0A1, ATP6V0A2, ATRN, ATRX, BSG, BST2, BTN2A1, C1orf159, CACNA2D2, CADM1, CADM4, CD109, CD151, CD1B, CD1C, CD1D, CD244, CD28, CD38, CD3G, CD46, CD47, CD48, CD5, CD53, CD55, CD58, CD59, CD6, CD69, CD7, CD70, CD82, CD83, CD84
- CD96, CEMIP2, CHST6, CLDND1, CLN3, CLTC, CNNM3, CNNM4, CNR2, COL6A2, CR2, CXCR3, DSG2, ECE1, EFNA4, ELOVL4, EMB, EMP3, EPHA3, EPHB2, FAM174B, FAM234A, FAS, FAT1, FBLN2, FCGRT, GABRA2, GFRA1, GGT1, GLMP, GOLM1, GPI, GRID1, HLA-A, HLA-F, HS2ST1, HSP90B1, HSPA13, HYOU1, ICAM1, ICAM2, ICAM3, ICAM5, IFNAR1, IFNAR2, IGF1R, IGF2R, IGSF3, IGSF8, IL10RB
- IL17RA, IL1R2, IL1RAP, IL2RG, IL6ST, INSR, INTS12, ITGA1, ITGA2, ITGA3, ITGA4, ITGA5, ITGA6, ITGAL, ITGAV, ITGB1, ITGB2, JAM3, KIRREL1, LAIR1, LAMA1, LAMA2, LAMP1, LAMP2, LMAN2, LNPEP, LSAMP, LY9, M6PR, MCAM, MERTK, MFGE8, MICA, MICB, MPZL1, MRC2, NCSTN, NECTIN1, NECTIN3, NEO1, NPC1, NPTN, NT5E, NUP210, PACC1, PCDH9, PDCD1, PECAM1, PFN1, PI16
- PIEZO1, PILRA, PLPP1, PLXNA1, PLXNB1, PLXNB2, PRNP, PTGDR2, PTK7, PTPRA, PTPRC, PTPRF, PTPRK, PTPRS, PVR, RECK, RNF130, RPL37A, RPLP2, SCARB2, SDK2, SEL1L, SELL, SELPLG, SEMA4A, SEMA4B, SEMA4D, SEMA7A, SLAMF1, SLAMF6, SLC11A2, SLC12A2, SLC12A7, SLC19A1, SLC19A2, SLC1A4, SLC1A5, SLC22A4, SLC26A2, SLC26A6, SLC29A1, SLC2A1, SLC2A4, SLC38A1, SLC39A10, SLC39A14, SLC39A6, SLC39A8, SLC3A2, SLC43A1
- SLC43A3, SLC44A1, SLC44A2, SLC4A2, SLC4A7, SLC6A9, SLC7A1, SLC9A7, SLCO4A1, SORT1, SSR2, STT3A, STT3B, SUN2, SV2A, SYPL1, TFRC, THY1, TIMP1, TM2D1, TM9SF3, TMC7, TMED4, TMED9, TMEM26, TMEM30A, TMEM87A, TMX3, TRAC, TRAV8-4, TRBC1, TRBV12-3, TRPV2, TSHR, TSPAN15, TSPAN2, TSPAN3, TSPAN33, TSPAN4, TTYH3, TYRO3, ULBP2, UQCRC2, VIPR1

Category: Jurkat